Text mining of the figure suggests these Homo sapiens genes: IGFBP7, IGF1R, AKT1, AKT2, AKT3, PIK3CA, PIK3CB, PIK3CD, PIK3CG, PIK3R3, PIK3R4, PIK3R5, PIK3R6, PIK3R1, PIK3R2, ADARB1

Caption: Representation of ADAR2-mediated RNA editing and its action in regulating the IGF system in cancer. A-to-I RNA editing of IGFBP7 mRNA guided by ADAR2 leads to increased production of a full-length edited IGFBP7 protein, which is resistant to proteolysis. Secreted IGFBP7 binds IGF1R, thus inhibiting the PI3K/Akt pathway and inducing apoptosis.
Paper: Novel Regulators of the IGF System in Cancer. Caterina Mancarella, et al. Biomolecules. 2021 Feb;11(2):273. PMC7918569, F3
Pathway figure: Representation of ADAR2-mediated RNA editing and its action in regulating the IGF system in cancer
